# DLGAP1-DLG4-DYNLL2 complex

Organism: Homo sapiens
Source: CORUM
Purification: pull down
Reference: PMID 10844022

Subunits (3):
- DLG4 (discs large MAGUK scaffold protein 4): Disks large homolog 4
- DLGAP1 (DLG associated protein 1): Disks large-associated protein 1
- DYNLL2 (dynein light chain LC8-type 2): Dynein light chain 2, cytoplasmic

Synonyms: GKAP-PSD-95-DLC2 complex
